# Deferoxamine biosynthesis, lysine => deferoxamine E/B
KEGG module M01053
Type: Pathway module

## Reaction steps
1. L-Lysine => Cadaverine. L-Lysine <=> Cadaverine + CO2 (R00462, EC 4.1.1.18); catalysed by lysine decarboxylase (desA, bibA, K28682).
2. Cadaverine => N-Hydroxycadaverine. Cadaverine + FADH2 + Oxygen <=> N-Hydroxycadaverine + FAD + H2O (R13598, EC 1.14.13.-); catalysed by putrescine/cadaverine/1,3-diaminopropane N-hydroxylase (alcA, pubA, K27501).
3. N-Hydroxycadaverine => N1-Hydroxy-N1-succinylcadaverine. N-Hydroxycadaverine + Succinyl-CoA <=> N1-Hydroxy-N1-succinylcadaverine + CoA (R13599, EC 2.3.1.-); catalysed by hydroxycadaverine acyltransferase (desC, K28683).
4. N1-Hydroxy-N1-succinylcadaverine => Desferrioxamine G1. 3 N1-Hydroxy-N1-succinylcadaverine + ATP <=> Desferrioxamine G1 + Diphosphate + AMP + H2O (R13601, EC 6.3.2.-); catalysed by desferrioxamine E synthetase (desD, K28684).
5. Desferrioxamine G1 => Desferrioxamine E. Desferrioxamine G1 + ATP <=> Desferrioxamine E + Diphosphate + AMP (R13602, EC 2.3.1.-); catalysed by desferrioxamine E synthetase (desD, K28684).
6. From the product of step 2: N-Hydroxycadaverine => N-Hydroxy-N-acetylcadaverine. N-Hydroxycadaverine + Acetyl-CoA <=> N-Hydroxy-N-acetylcadaverine + CoA (R13600); catalysed by hydroxycadaverine acyltransferase (desC, K28683).
7. N-Hydroxy-N-acetylcadaverine + N1-Hydroxy-N1-succinylcadaverine => Deferoxamine. N-Hydroxy-N-acetylcadaverine + 2 N1-Hydroxy-N1-succinylcadaverine + ATP <=> Deferoxamine + Diphosphate + AMP + H2O (R13603).

## Required orthologs, block by block
1. lysine decarboxylase (desA, bibA, K28682)
2. putrescine/cadaverine/1,3-diaminopropane N-hydroxylase (alcA, pubA, K27501)
3. hydroxycadaverine acyltransferase (desC, K28683)
4. desferrioxamine E synthetase (desD, K28684)

## Logical definition
K28682 K27501 K28683 K28684

## Pathways
- Biosynthesis of various siderophores (map00975)
- Metabolic pathways (map01100)
- Biosynthesis of secondary metabolites (map01110)
